Updates in combined approaches of radiotherapy and immune checkpoint inhibitors for the treatment of breast cancer
Updates in combined approaches of radiotherapy and immune checkpoint inhibitors for the treatment of breast cancer. Kassidy M. Jungles, et al. Front Oncol. 2022;12:1022542. PMC9643771, F2

Radiotherapy and Immunotherapy Synergistically Promote Antitumor Immune Responses. One potential combined therapeutic approach is to combine radiotherapy with immune checkpoint inhibition. Radiotherapy promotes DNA damage within cancerous cells, which can consequently be recognized by cGAS and lead to activation of the cGAS/STING pathway to promote antitumor immunity through interferon signaling. Likewise, immune checkpoint inhibitors, such as anti-PD-1 monoclonal antibodies, can modulate an augmented antitumor immune response by turning off immune checkpoints. Under normal conditions, these checkpoints result in a decrease in the cytotoxic abilities of T cells; however, when turned off, this enhances the cytotoxic effects of T cells and results in enhanced antitumoral effects. Numerous preclinical and clinical studies suggest synergy exists in combining radiotherapy and immune checkpoint inhibitors in breast cancer patients and studies are currently underway to determine the best ways oncologists can implement these interactions.

Candidate Homo sapiens genes, from OCR of the figure and alias matching: CGAS, STING1, SCN11A, CD274, PDCD1, RPL17, CD8A, CD8B
